Organism: Homo sapiens

Regulation collected from pathway and interaction resources:
1. MAP3K3 (Mitogen-activated protein kinase kinase kinase 3) acts on [this gene product] [PhosphoPoint, SPIKE; PMID 14743216, 17145710]
2. AR (Androgen receptor) regulates transcription of [this gene product] [HTRIdb; PMID 20610535]
3. Binding partners, no direction known: CFTR [HINT, SPIKE; PMID 17110338, 26618866, 29924966, 17145710]

Intercellular roles and location: intracellular

Target: TMOD3
Identifier: Q9NYL9
Protein name: Tropomodulin-3